Organism: Wigglesworthia glossinidia brevipalpis

Sub-pathway: isopentenyl diphosphate from 1-deoxy-D-xylulose 5-phosphate
Step 1 of 6: 1-deoxy-D-xylulose 5-phosphate reductoisomerase, gene dxr (WIGBR3880), UniProt Q8D2G6, EC 1.1.1.267
  1-deoxy-D-xylulose 5-phosphate + NADPH + H(+) => 2-C-methyl-D-erythritol 4-phosphate + NADP(+) [RHEA:13717]
  Cofactors: Mg(2+), Mn(2+)
  Evidence for the pathway: by sequence model
Step 2 of 6: 2-C-methyl-D-erythritol 4-phosphate cytidylyltransferase, gene ispD (WIGBR5320), UniProt Q8D223, EC 2.7.7.60
  2-C-methyl-D-erythritol 4-phosphate + CTP + H(+) = 4-CDP-2-C-methyl-D-erythritol + diphosphate [RHEA:13429]
  Function: Catalyzes the formation of 4-diphosphocytidyl-2-C-methyl-D-erythritol from CTP and 2-C-methyl-D-erythritol 4-phosphate (MEP).
  Evidence for the pathway: by sequence model
Step 3 of 6: 4-diphosphocytidyl-2-C-methyl-D-erythritol kinase, gene ispE (WIGBR3480), UniProt Q8D2K6, EC 2.7.1.148
  4-CDP-2-C-methyl-D-erythritol + ATP = 4-CDP-2-C-methyl-D-erythritol 2-phosphate + ADP + H(+) [RHEA:18437]
  Evidence for the pathway: by sequence model
Step 4 of 6: 2-C-methyl-D-erythritol 2,4-cyclodiphosphate synthase, gene ispF (WIGBR5310), UniProt Q8D224, EC 4.6.1.12
  4-CDP-2-C-methyl-D-erythritol 2-phosphate = 2-C-methyl-D-erythritol 2,4-cyclic diphosphate + CMP [RHEA:23864]
  Cofactors: a divalent metal cation
  Evidence for the pathway: by sequence model
Step 5 of 6: 4-hydroxy-3-methylbut-2-en-1-yl diphosphate synthase (flavodoxin), gene ispG (WIGBR5730), UniProt Q8D1Y3, EC 1.17.7.3
  (2E)-4-hydroxy-3-methylbut-2-enyl diphosphate + oxidized [flavodoxin] + H2O + 2 H(+) = 2-C-methyl-D-erythritol 2,4-cyclic diphosphate + reduced [flavodoxin] [RHEA:43604]
  Cofactors: [4Fe-4S] cluster
  Function: Converts 2C-methyl-D-erythritol 2,4-cyclodiphosphate (ME-2,4cPP) into 1-hydroxy-2-methyl-2-(E)-butenyl 4-diphosphate.
  Evidence for the pathway: by sequence model
Step 6 of 6: 4-hydroxy-3-methylbut-2-enyl diphosphate reductase, gene ispH (WIGBR2920), UniProt Q8D2R2, EC 1.17.7.4
  isopentenyl diphosphate + 2 oxidized [2Fe-2S]-[ferredoxin] + H2O = (2E)-4-hydroxy-3-methylbut-2-enyl diphosphate + 2 reduced [2Fe-2S]-[ferredoxin] + 2 H(+) [RHEA:24488]
  dimethylallyl diphosphate + 2 oxidized [2Fe-2S]-[ferredoxin] + H2O = (2E)-4-hydroxy-3-methylbut-2-enyl diphosphate + 2 reduced [2Fe-2S]-[ferredoxin] + 2 H(+) [RHEA:24825]
  Cofactors: [4Fe-4S] cluster
  Evidence for the pathway: by sequence model

Pathway: isopentenyl diphosphate biosynthesis via DXP pathway (isoprenoid biosynthesis) in Wigglesworthia glossinidia brevipalpis.
